WP5031 (SBML model, repository BiGCAT-UM/imd-pathway-curation)
Converted automatically from a diagram. The converter did not recognize some arrows, so a reaction below may stand for an inhibition or another kind of link.

Publication: PMID 22116691

An important cofactor for carboxylation reaction is the vitamin Biotin. Four carboxylase groups (ACC, MCC, PCC and PC) are activated by binding to biotin and forming holocarboxylases, which in turn are responsible for several metabolic conversion in the Fatty Acid Synthesis, Leucine catabolism, propanoate metabolism and gluconeogenesis. Except for the ACC conversion from acetyl-CoA to malonyl-CoA starting the fatty acid synthesis, all other three interactions are connected to disorders. Furthermore, one can distinguish two "multiple carboxylase defects" (MCDs), which are connected to the conversion of biocytin into biotin (BTD), or unbound biotin to one of the apocarboxylases (HCSD).
This pathway was inspired by Chapter 14 (edition 4) of the book of Blau (ISBN 3642403360 (978-3642403361)).
[CONVERSION:id80c7db8b] Curved connections are not supported. [CONVERSION:id1c329d2e] Curved connections are not supported. [CONVERSION:ide357b1e2] Curved connections are not supported. [CONVERSION:idbebd06ab] Curved connections are not supported. [CONVERSION:id9bcaea80] Curved connections are not supported. [CONVERSION:da908] Curved connections are not supported. [-:-] Unknown gpml interaction type: mim-translocation [CONVERSION:fd106] Curved connections are not supported. [CONVERSION:a0d7c] Curved connections are not supported. [CONVERSION:a952b] Curved connections are not supported. [LINE:b8c4c] Invalid interaction type. [ARROW:a5ddf] Invalid interaction type "ARROW" as an output from reaction. [ARROW:f2eb0] Invalid interaction type "ARROW" as an output from reaction. [ARROW:ddf20] Invalid interaction type "ARROW" as an output from reaction. [ARROW:fae9b] Invalid interaction type "ARROW" as an output from reaction. [ARROW:f8c8d] Invalid interaction type "ARROW" as an output from reaction. [ARROW:a48bb] Invalid interaction type "ARROW" as an output from reaction. [ARROW:c5245] Invalid interaction type "ARROW" as an output from reaction. [ARROW:f5e10] Invalid interaction type "ARROW" as an output from reaction. [Label:acfbb] Label cannot be part of reaction. Tranforming to Unknown [Label:bf15d] Label cannot be part of reaction. Tranforming to Unknown [Label:a372c] Label cannot be part of reaction. Tranforming to Unknown [Label:dd027] Label cannot be part of reaction. Tranforming to Unknown [Label:e320f] Label cannot be part of reaction. Tranforming to Unknown [Label:b655e] Label cannot be part of reaction. Tranforming to Unknown [HeterodimerAssociationReaction:id9e5f5032] Reaction should contain at least 2 reactants. GraphId: id9e5f5032 [-:-] Miriam data (PUBMED: 8930409) for da908 already exists. Ignoring... [BiopaxReference:b1a] Publication type is not supported.

Compartments: PCCs: (size 1);   mitochondria (size 1); default (size 1)

Species
- Holocar-
boxylase 
synthetase 
deficiency
(HCSD) [PCCs:]: symbol species_0; initial 0; OMIM:253270
- MCCC2 [default]: symbol species_1; initial 0; UniProt Q9HCC0 MCCC2
- leucine [PCCs:]: symbol species_2; initial 0; CHEBI:25017
- 3-methylcrotonyl-COA [  mitochondria]: symbol species_3; initial 0; CHEBI:57344. aka 3-methylbut-2-enoyl-CoA
- bf55c [  mitochondria]: symbol species_4; initial 0
- MCCC1 [default]: symbol species_5; initial 0; UniProt Q96RQ3 MCCC1
- methylmanoyl-CoA [  mitochondria]: symbol species_6; initial 0; CHEBI:57327
- PCCA [default]: symbol species_7; initial 0; UniProt P05165 PCCA
- Biotinidase (BTD) [PCCs:]: symbol species_8; initial 0; UniProt P43251 BTD
- Biotin  [PCCs:]: symbol species_9; initial 0; CHEBI:15956
- Biocytin [PCCs:]: symbol species_10; initial 0. biotin covalantly bound to lysine
- holo-PC [PCCs:]: symbol species_11; initial 0; CHEBI:83144. aka pyruvate carboxylase
- Lysine [PCCs:]: symbol species_12; initial 0; CHEBI:25094
- b082f [  mitochondria]: symbol species_13; initial 0
- holo-MCC [PCCs:]: symbol species_14; initial 0; CHEBI:83144. aka holo-[3-methylcrotonoyl-CoA:carbon-dioxide ligase (ADP-forming)]
- Apo-MCC [PCCs:]: symbol species_15; initial 0; CHEBI:29969. aka apo-[3-methylcrotonoyl-CoA:carbon-dioxide ligase (ADP-forming)]
- propionic-
acedemia [PCCs:]: symbol species_16; initial 0; OMIM:266150
- Proteolysis [PCCs:]: symbol species_17; initial 0
- Apo-ACC [PCCs:]: symbol species_18; initial 0; CHEBI:29969. aka apo-[methylmalonyl-CoA:pyruvate carboxytransferase]
- Dietary and other
protein-bound biotin [PCCs:]: symbol species_19; initial 0; CHEBI:16615
- 3-methylcrotonyl-
CoA carboxylase 1
deficiency [PCCs:]: symbol species_20; initial 0; OMIM:210200
- PCCB [default]: symbol species_21; initial 0; UniProt P05166 PCCB
- Biotin 
(free pool) [PCCs:]: symbol species_22; initial 0; CHEBI:15956
- holo-PCC [PCCs:]: symbol species_23; initial 0; CHEBI:83144. aka holo-[propionyl-CoA:carbon-dioxide ligase (ADP-forming)]
- Fatty Acid 
Synthesis [PCCs:]: symbol species_24; initial 0
- ACC2
(mitochondrial) [  mitochondria]: symbol species_25; initial 0; UniProt O00763 ACACB. aka acetyl-CoA carboxylase
- pyruvate [  mitochondria]: symbol species_26; initial 0; CHEBI:15361
- 3-methylcrotonyl-
CoA carboxylase 2
deficiency [PCCs:]: symbol species_27; initial 0; OMIM:210210
- free biotin [default]: symbol species_28; initial 0; CHEBI:15956
- Malonyl-CoA [PCCs:]: symbol species_29; initial 0; CHEBI:57384
- Propanoate
metabolism [PCCs:]: symbol species_30; initial 0. aka Propionate metabolism
- Leucine
Catabolism [PCCs:]: symbol species_31; initial 0
- ACC1
(cytosol) [PCCs:]: symbol species_32; initial 0; UniProt Q13085 ACACA. aka acetyl-CoA carboxylase
- Gluconeogenesis,
Anaplerosis [PCCs:]: symbol species_33; initial 0
- oxaloacetate [  mitochondria]: symbol species_34; initial 0; CHEBI:16452
- propanoyl-CoA [  mitochondria]: symbol species_35; initial 0; CHEBI:57392. aka propionyl-CoA
- Biotinidase 
deficiency (BTD) [PCCs:]: symbol species_36; initial 0; OMIM:253260
- Acetyl-CoA [  mitochondria]: symbol species_37; initial 0; CHEBI:57288
- holo-ACC [PCCs:]: symbol species_38; initial 0; CHEBI:83144. aka holo-[methylmalonyl-CoA:pyruvate carboxytransferase]
- HLCS [PCCs:]: symbol species_39; initial 0; UniProt P50747 HLCS. aka Holocarboxylase Synthetase
- Apo-PC [PCCs:]: symbol species_40; initial 0; CHEBI:29969. aka pyruvate carboxylase
- PC [  mitochondria]: symbol species_41; initial 0; UniProt P11498 PC. aka pyruvate carboxylase
- 3-methylglutaconyl-CoA [  mitochondria]: symbol species_42; initial 0; CHEBI:57346. aka trans-3-methylglutaconyl-CoA
- Apo-PCC [PCCs:]: symbol species_43; initial 0; CHEBI:29969. aka apo-[propionyl-CoA:carbon-dioxide ligase (ADP-forming)]
- Pyruvate
carboxylase
deficiency [PCCs:]: symbol species_44; initial 0; OMIM:266150

Reactions
1. id9e5f5032: Biotin  [PCCs:] => MCCC1 [default]
2. da908 (biochemical reaction): Biocytin [PCCs:] => Biotin 
(free pool) [PCCs:] + Biotinidase 
deficiency (BTD) [PCCs:] + Lysine [PCCs:]
   catalyst: Biotinidase (BTD) [PCCs:]
   rhea 13082, PMID 8930409
3. id80c7db8b (biochemical reaction): holo-ACC [PCCs:] + Dietary and other
protein-bound biotin [PCCs:] => Biocytin [PCCs:]
   catalyst: Proteolysis [PCCs:]
4. b8c4c: free biotin [default] <=> Biotin 
(free pool) [PCCs:]
5. ide357b1e2 (biochemical reaction): Biotin 
(free pool) [PCCs:] + Apo-PCC [PCCs:] => holo-PCC [PCCs:] + Holocar-
boxylase 
synthetase 
deficiency
(HCSD) [PCCs:]
   catalyst: HLCS [PCCs:]
   rhea 11205
6. ida5964008 (biochemical reaction): 3-methylcrotonyl-COA [  mitochondria] => 3-methylglutaconyl-CoA [  mitochondria] + 3-methylcrotonyl-
CoA carboxylase 2
deficiency [PCCs:]
   catalyst: MCCC2 [default]
   rhea 13590
7. a0d7c (biochemical reaction): holo-MCC [PCCs:] + Dietary and other
protein-bound biotin [PCCs:] => Biocytin [PCCs:]
   catalyst: Proteolysis [PCCs:]
8. id1c329d2e (biochemical reaction): Biotin 
(free pool) [PCCs:] + Apo-MCC [PCCs:] => holo-MCC [PCCs:] + Holocar-
boxylase 
synthetase 
deficiency
(HCSD) [PCCs:]
   catalyst: HLCS [PCCs:]
   rhea 24377
9. ide1615831 (biochemical reaction): pyruvate [  mitochondria] => oxaloacetate [  mitochondria] + Pyruvate
carboxylase
deficiency [PCCs:]
   catalyst: PC [  mitochondria]
   rhea 20845
10. idbebd06ab (biochemical reaction): Biotin 
(free pool) [PCCs:] + Apo-PC [PCCs:] => holo-PC [PCCs:] + Holocar-
boxylase 
synthetase 
deficiency
(HCSD) [PCCs:]
   catalyst: HLCS [PCCs:]
   rhea 11757
11. id87dae3ee (biochemical reaction): propanoyl-CoA [  mitochondria] => methylmanoyl-CoA [  mitochondria] + propionic-
acedemia [PCCs:]
   catalyst: bf55c [  mitochondria]
   rhea 23721
12. fd106 (biochemical reaction): holo-PCC [PCCs:] + Dietary and other
protein-bound biotin [PCCs:] => Biocytin [PCCs:]
   catalyst: Proteolysis [PCCs:]
13. ed3a2 (catalysis): methylmanoyl-CoA [  mitochondria] => Propanoate
metabolism [PCCs:]
14. a952b (biochemical reaction): holo-PC [PCCs:] + Dietary and other
protein-bound biotin [PCCs:] => Biocytin [PCCs:]
   catalyst: Proteolysis [PCCs:]
15. id9bcaea80 (biochemical reaction): Biotin 
(free pool) [PCCs:] + Apo-ACC [PCCs:] => holo-ACC [PCCs:] + Holocar-
boxylase 
synthetase 
deficiency
(HCSD) [PCCs:]
   catalyst: HLCS [PCCs:]
   rhea 23669
16. b06e1 (biochemical reaction): Acetyl-CoA [  mitochondria] => Malonyl-CoA [PCCs:]
   catalysts: ACC1
(cytosol) [PCCs:], ACC2
(mitochondrial) [  mitochondria]
   rhea 11309
17. a6328 (catalysis): oxaloacetate [  mitochondria] => Gluconeogenesis,
Anaplerosis [PCCs:]
18. a4228 (catalysis): MCCC1 [default] => 3-methylcrotonyl-
CoA carboxylase 1
deficiency [PCCs:]
19. id249b4880 (catalysis): Malonyl-CoA [PCCs:] => Fatty Acid 
Synthesis [PCCs:]
20. a3d13 (catalysis): 3-methylglutaconyl-CoA [  mitochondria] => Leucine
Catabolism [PCCs:]
21. a929b (catalysis): leucine [PCCs:] => 3-methylcrotonyl-COA [  mitochondria]